muramoylpentapeptide carboxypeptidase
Rhea reaction RHEA:83263

Enzyme classification: EC 3.4.17.8, muramoylpentapeptide carboxypeptidase
Equation: N-acetyl-beta-D-glucosaminyl-N-acetyl-D-muramoyl-L-alanyl-gamma-D-glutamyl-meso-2,6-diaminoheptanedioyl-D-alanyl-D-alanine + H2O = N-acetyl-D-glucosaminyl-N-acetylmuramoyl-L-alanyl-meso-2,6-diaminoheptanedioyl-D-alanine + D-alanine
Left side:
- N-acetyl-beta-D-glucosaminyl-N-acetyl-D-muramoyl-L-alanyl-gamma-D-glutamyl-meso-2,6-diaminoheptanedioyl-D-alanyl-D-alanine [N-acetyl-β-D-glucosaminyl-N-acetyl-D-muramoyl-L-alanyl-γ-D-glutamyl-meso-2,6-diaminoheptanedioyl-D-alanyl-D-alanine(2−)]: CHEBI:232792; formula C40H64N8O22, charge -2; SMILES CC(=O)N[C@H]1[C@H](O[C@H]2[C@H](O[C@H](C)C(=O)N[C@@H](C)C(=O)N[C@H](CCC(=O)N[C@@H](CCC[C@@H]([NH3+])C(=O)[O-])C(=O)N[C@H](C)C(=O)N[C@H](C)C(=O)[O-])C(=O)[O-])[C@@H](NC(C)=O)C(O)O[C@@H]2CO)O[C@H](CO)[C@@H](O)[C@@H]1O
- H2O [water]: CHEBI:15377; formula H2O, charge 0; SMILES O
Right side:
- N-acetyl-D-glucosaminyl-N-acetylmuramoyl-L-alanyl-meso-2,6-diaminoheptanedioyl-D-alanine [N-acetyl-D-glucosaminyl-N-acetylmuramoyl-L-alanyl-meso-2,6-diaminoheptanedioyl-D-alanine(2−)]: CHEBI:233808; formula C37H59N7O21, charge -2; SMILES CC(=O)N[C@H]1[C@H](O[C@H]2[C@H](O[C@H](C)C(=O)N[C@@H](C)C(=O)N[C@H](CCC(=O)N[C@@H](CCC[C@@H]([NH3+])C(=O)[O-])C(=O)N[C@H](C)C(=O)[O-])C(=O)[O-])[C@@H](NC(C)=O)C(O)O[C@@H]2CO)O[C@H](CO)[C@@H](O)[C@@H]1O
- D-alanine [D-alanine zwitterion]: CHEBI:57416; formula C3H7NO2, charge 0; SMILES C[C@@H]([NH3+])C(=O)[O-]
Reaction SMILES (left to right): CC(=O)N[C@H]1[C@H](O[C@H]2[C@H](O[C@H](C)C(=O)N[C@@H](C)C(=O)N[C@H](CCC(=O)N[C@@H](CCC[C@@H]([NH3+])C(=O)[O-])C(=O)N[C@H](C)C(=O)N[C@H](C)C(=O)[O-])C(=O)[O-])[C@@H](NC(C)=O)C(O)O[C@@H]2CO)O[C@H](CO)[C@@H](O)[C@@H]1O.[H]O[H]>>CC(=O)N[C@H]1[C@H](O[C@H]2[C@H](O[C@H](C)C(=O)N[C@@H](C)C(=O)N[C@H](CCC(=O)N[C@@H](CCC[C@@H]([NH3+])C(=O)[O-])C(=O)N[C@H](C)C(=O)[O-])C(=O)[O-])[C@@H](NC(C)=O)C(O)O[C@@H]2CO)O[C@H](CO)[C@@H](O)[C@@H]1O.C[C@@H]([NH3+])C(=O)[O-]
Status: approved, chemically balanced.

Literature: PMID:4871206
